Human-GEM: Serotonin and melatonin biosynthesis
Organism: Homo sapiens
19 reactions and 38 genes.

1. L-tryptophan,tetrahydrobiopterin:oxygen oxidoreductase(5-hydroxylating), EC 1.14.16.4
   O2 + tetrahydrobiopterin + tryptophan => 4alpha-hydroxytetrahydrobiopterin + 5-hydroxy-L-tryptophan  (cytosol)
   Genes: TPH1 or TPH2
   KEGG R07213

2. 5-Hydroxy-L-tryptophan decarboxy-lyase, EC 4.1.1.28
   5-hydroxy-L-tryptophan + H+ => CO2 + serotonin  (cytosol)
   Genes: DDC
   Evidence: PMID 11513473
   Rhea 18534; KEGG R02701; MetaNetX MNXR151808, MNXR95078

3. acetyl-CoA:aralkylamine N-acetyltransferase, EC 2.3.1.87
   acetyl-CoA + serotonin => CoA + H+ + N-acetyl-serotonin  (cytosol)
   Genes: AANAT
   Rhea 25217; KEGG R02911; MetaNetX MNXR146465

4. S-adenosyl-L-homocysteine:N-acetylserotonin O-methyltransferase, EC 2.1.1.4
   N-acetyl-serotonin + SAM => H+ + melatonin + SAH  (cytosol)
   Genes: ASMT
   Rhea 15573; KEGG R03130; MetaNetX MNXR197872

5. melatonin:oxygen 2,3-dioxygenase (indole-decyclizing), EC 1.13.11.52
   melatonin + O2 => formyl-N-acetyl-5-methoxykynurenamine  (cytosol)
   Genes: IDO1 or IDO2
   Evidence: PMID 12044950
   KEGG R03628; MetaNetX MNXR145570

6. formyl-N-acetyl-5-methoxykynurenamine decarboxylation
   2 formyl-N-acetyl-5-methoxykynurenamine + H2O2 => CO2 + formate + H+ + 2 N-acetyl-5-methoxykynuramine  (cytosol)
   Evidence: PMID 12044950
   MetaNetX MNXR103674

7. hydroxide to melatonin radical conversion
   hydroxide + melatonin <=> melatonin radical  (cytosol)
   Evidence: PMID 12044950

8. cyclic-3-hydroxymelatonin hydrolysis
   cyclic-3-hydroxymelatonin + H2O <=> hydroxide + melatonin radical  (cytosol)
   Evidence: PMID 12044950

9. Pictet-Spengler condensation of serotonin with formaldehyde
   formaldehyde + serotonin => 6-hydroxy-1,2,3,4-tetrahydro-beta-carboline + H2O  (cytosol)
   Evidence: PMID 8891913
   MetaNetX MNXR103616

10. S-Adenosyl-L-methionine:amine N-methyltransferase, EC 2.1.1.49
   SAM + serotonin => H+ + N-methylserotonin + SAH  (cytosol)
   Genes: INMT
   KEGG R02910; MetaNetX MNXR197774

11. S-Adenosyl-L-methionine:amine N-methyltransferase, EC 2.1.1.49
   N-methylserotonin + SAM <=> bufotenine + 2 H+ + SAH  (cytosol)
   Genes: INMT
   KEGG R08537; MetaNetX MNXR150317

12. 5-hydroxytryptamine:oxygen 2,3-dioxygenase (indole-decyclizing), EC 1.13.11.52
   O2 + serotonin => formyl-5-hydroxykynurenamine  (cytosol)
   Genes: IDO1 or IDO2
   KEGG R02909; MetaNetX MNXR104534

13. 5-Hydroxytryptamine:oxygen oxidoreductase(deaminating)(flavin-containing), EC 1.4.3.4
   H2O + O2 + serotonin => 5-hydroxyindoleacetaldehyde + H+ + H2O2 + NH3  (cytosol)
   Genes: MAOB or MAOA
   Rhea 69072; KEGG R02908; MetaNetX MNXR95082

14. 5-Hydroxyindoleacetaldehyde:NAD+ oxidoreductase, EC 1.2.1.3
   5-hydroxyindoleacetaldehyde + H2O + NAD+ => 5-hydroxyindoleacetate + 2 H+ + NADH  (cytosol)
   Genes: ALDH3A2 or ALDH2 or ALDH1B1 or ALDH9A1 or ALDH7A1
   Evidence: PMID 8155713, 8605195
   Rhea 31215; KEGG R04903; MetaNetX MNXR149018

15. S-Adenosyl-L-methionine:N-acetylserotonin O-methyltransferase, EC 2.1.1.4
   5-hydroxyindoleacetate + SAM => 5-methoxyindoleacetate + H+ + SAH  (cytosol)
   Genes: ASMT
   KEGG R04905; MetaNetX MNXR149023

16. 5-hydroxyindoleacetaldehyde:oxygen oxidoreductase, EC 1.2.3.1
   5-hydroxyindoleacetaldehyde + H2O + O2 => 5-hydroxyindoleacetate + H+ + H2O2  (cytosol)
   Genes: AOX1
   Evidence: PMID 11569919, 16143537
   KEGG R04904; MetaNetX MNXR149020

17. alcohol dehydrogenase (5-hydroxyindoleacetaldehyde), EC 1.1.1.1
   5-hydroxyindoleacetaldehyde + H+ + NADPH <=> 5-hydroxytryptophol + NADP+  (cytosol)
   Genes: ADHFE1 or ADH6 or ADH1A or ADH7 or ADH1B or ADH5 or ADH4 or ADH1C
   Evidence: PMID 10336614
   MetaNetX MNXR103537

18. catechol O-methyltransferase (5-hydroxytryptophol), EC 2.1.1.6
   5-hydroxytryptophol + SAM => 5-methoxytryptophol + H+ + SAH  (cytosol)
   Genes: COMT or TOMT
   Evidence: PMID 7743212, 11821057
   MetaNetX MNXR103698

19. 6-hydroxymelatonin-sulfate to 6-hydroxymelatonin conversion, EC 2.8.2.-
   6-hydroxymelatonin-sulfate + H+ <=> 6-hydroxymelatonin + sulfite  (cytosol)
   Genes: NDST1 or CHST10 or SULT4A1 or CHST5 or NDST4 or CHST7 or HS2ST1 or CHST9 or SULT1B1 or GAL3ST4 or SULT1C2 or SULT1A3

Genes: TPH1, TPH2, DDC, AANAT, ASMT, NDST1, CHST10, SULT4A1, CHST5, NDST4, CHST7, HS2ST1, CHST9, SULT1B1, GAL3ST4, SULT1C2, SULT1A3, IDO1, IDO2, INMT, MAOB, MAOA, ALDH3A2, ALDH2, ALDH1B1, ALDH9A1, ALDH7A1, AOX1, ADHFE1, ADH6, ADH1A, ADH7, ADH1B, ADH5, ADH4, ADH1C, COMT, TOMT